3-deoxy-D-manno-octulosonate biosynthesis in Dichelobacter nodosus (strain VCS1703A)

Class: Carbohydrate biosynthesis

Sub-pathway: 3-deoxy-D-manno-octulosonate from D-ribulose 5-phosphate
Step 2 of 3: 2-dehydro-3-deoxyphosphooctonate aldolase, gene kdsA (DNO_0361), UniProt A5EW23, EC 2.5.1.55
  D-arabinose 5-phosphate + phosphoenolpyruvate + H2O = 3-deoxy-alpha-D-manno-2-octulosonate-8-phosphate + phosphate [RHEA:14053]
  Location: Cytoplasm
  Evidence for the pathway: by sequence model
